Organism: Halichoerus grypus (Gray seal) (Phoca grypus)

Member: Cytochrome c oxidase subunit 1, gene MT-CO1, UniProt P38595, EC 7.1.1.9
  4 Fe(II)-[cytochrome c] + O2 + 8 H(+)(in) => 4 Fe(III)-[cytochrome c] + 2 H2O + 4 H(+)(out) [RHEA:11436]
  Cofactors: heme, Cu cation
  Location: Mitochondrion inner membrane; Multi-pass membrane protein
  Function: Component of the cytochrome c oxidase, the last enzyme in the mitochondrial electron transport chain which drives oxidative phosphorylation. The respiratory chain contains 3 multisubunit complexes succinate dehydrogenase (complex II, CII), ubiquinol-cytochrome c oxidoreductase (cytochrome b-c1 complex, complex III, CIII) and cytochrome c oxidase (complex IV, CIV), that cooperate to transfer electrons derived from NADH and succinate to molecular oxygen, creating an electrochemical gradient over the inner membrane that drives transmembrane transport and the ATP synthase. Cytochrome c oxidase is the component of the respiratory chain that catalyzes the reduction of oxygen to water. Electrons originating from reduced cytochrome c in the intermembrane space (IMS) are transferred via the dinuclear copper A center (CU(A)) of subunit 2 and heme A of subunit 1 to the active site in subunit 1, a binuclear center (BNC) formed by heme A3 and copper B (CU(B)). The BNC reduces molecular oxygen to 2 water molecules using 4 electrons from cytochrome c in the IMS and 4 protons from the mitochondrial matrix.
  Evidence for the pathway: by similarity

Pathway: oxidative phosphorylation (energy metabolism) in Halichoerus grypus (Gray seal) (Phoca grypus).
